Caption: Phosphatidylethanolamine (PtdEtn) degradation pathway in E. coli. a The degradation pathway initiates with the conversion of PtdEtn into 2-acyl-GPE by the apolipoprotein N-acyltransferase Lnt as shown in Fig. , or by the outer membrane phospholipase A PldA. b After the 2-acyl-GPE formation, in the periplasm, the lysophospholipase L2 PldB, hydrolyzes the bond to the remaining acyl group of the lysophospholipid, generating a fatty acid and glycerophosphodiester molecules. c Later, the glycerophosphoryl diester phosphodiesterase GlpQ enzyme, hydrolyzes the glycerophosphodiesters molecules into G3P and ethanolamine. The products of the degradation, G3P and FA are internalized by the cell through the GlpT and FadD transporters and can be further metabolized through the glycolytic and β-oxidation pathway, respectively. E. coli can also use ethanolamine as source of carbon and nitrogen []; however, a transporter is not described yet. The abbreviations are as follows: phosphatidylethanolamine (PtdEtn), 2-acyl-glycerophosphatidilethanolamine (2-acyl-GPE), fatty acid (FA), Glycerol-3-phosphate (G3P), glycerophosphodiester (GPD), Lipoprotein (Lpp), acylated lipoprotein (Acyl-Lpp), apolipoprotein N-acyltransferase (Lnt), phospholipase A type 2 (PLA2), lysophospholipase L2 (PldB), glycerophosphoryl diester phosphodiesterase (GlpQ), fatty acyl-CoA synthetase (FadD), glycerol-3-phosphate:phosphate antiporter (GlpT)
Paper: Deletion of the 2-acyl-glycerophosphoethanolamine cycle improve glucose metabolism in Escherichia coli strains employed for overproduction of aromatic compounds. César Aguilar, et al. Microb Cell Fact. 2015;14:194. PMC4666226, F3
Pathway figure: Phosphatidylethanolamine (PtdEtn) degradation pathway in E
